Pathway figure: Mercury in neurons that could contribute to bradykinesia, rigidity and tremor
Paper: Mercury is present in neurons and oligodendrocytes in regions of the brain affected by Parkinson’s disease and co-localises with Lewy bodies. Roger Pamphlett, et al. PLoS One. 2022;17(1):e0262464. PMC8752015, F6

Caption: Regions of the brain implicated in PD motor disorders whose neurons contain mercury are shown in red. The classical pathway of PD motor pathophysiology is included in the upper half of the diagram. Neurons in the substantia nigra compacta (SNc), striatum, thalamus and motor cortex contain mercury, but not those in the subthalamic nucleus (STN), or the globus pallidus interna (GPi) and externa (GPe). Mercury in the locus ceruleus could decrease noradrenaline output to the substantia nigra, leaving it more susceptible to toxicants, and to blood vessels, making the blood-brain-barrier more permeable to circulating toxicants. Mercury in neurons of the cerebellar cortex, dentate nucleus (DN) and inferior olivary nucleus could underlie types of tremor in PD (lower left in diagram). Also shown (bottom left) is a stimulatory pathway from the subthalamic nucleus via the anterior pontine nuclei to the cerebellar cortex and dentate nucleus (both containing mercury), that could cause a resting tremor. BV: blood vessel, DIRECT: direct pathway, INDIRECT: indirect pathway, DOP: dopamine, GABA: gamma-aminobutyric acid, NOR: noradrenaline.
